C3AR1: innate immunity interactions
Curated in InnateDB. Organism: Homo sapiens.

C3AR1 physically interacts with SNTA1 (physical interaction). peptide array, PMID 15123239; unspecified method, PMID 15123239